MNXR189291: Fatty acid CoA ligase hexanoate

Reaction: hexanoyl-CoA (MNXM1103616) + diphosphate (MNXM11) + AMP (MNXM728294) = hexanoate (MNXM1653) + ATP (MNXM3) + CoA (MNXM727276)
Mass and charge balanced.
EC numbers: 6.2.1; 6.2.1.1 (acetate--CoA ligase); 6.2.1.2 (medium-chain acyl-CoA ligase); 6.2.1.3 (long-chain-fatty-acid--CoA ligase)

The same reaction in each source database:
- BiGG FACOAL60i (Fatty acid CoA ligase hexanoate): AMP C10H12N5O7P + Hexanoyl-CoA (n-C6:0CoA) + Diphosphate = ATP C10H12N5O13P3 + Coenzyme A + Hexanoate (n-C6:0)
- BiGG HMR_0168 (Butyrate Coenzyme A Ligase): AMP C10H12N5O7P + Hexanoyl-CoA (n-C6:0CoA) + Diphosphate = ATP C10H12N5O13P3 + Coenzyme A + Caproic Acid
- MetaCyc RXN-14172: hexanoate + ATP + coenzyme A => hexanoyl-CoA + AMP + diphosphate
- Rhea 43740: hexanoate + ATP + CoA = hexanoyl-CoA + AMP + diphosphate
- SABIO-RK 8094: ATP + Coenzyme A + Hexanoate = Diphosphate + AMP + Hexanoyl-CoA
- ModelSEED rxn12288 (acyl coa transferase (c6:0); C6:0-COATRANSFERASE-RXN): ATP + CoA + Hexanoate = PPi + AMP + H+ + Hexanoyl-CoA
- VMH HMR_0168: ATP + Coenzyme A + Caproic Acid => AMP + Diphosphate + Hexanoyl-CoA (n-C6:0CoA)
